Pathway: glycolysis
Organism: Chlamydia felis (strain Fe/C-56) (Chlamydophila felis)

Class: Carbohydrate degradation

Sub-pathway: D-glyceraldehyde 3-phosphate and glycerone phosphate from D-glucose
Step 2 of 4: Glucose-6-phosphate isomerase, gene pgi (CF0280), UniProt Q255I6, EC 5.3.1.9
  alpha-D-glucose 6-phosphate = beta-D-fructose 6-phosphate [RHEA:11816]
  Location: Cytoplasm
  Evidence for the pathway: by sequence model

Sub-pathway: D-glyceraldehyde 3-phosphate from glycerone phosphate
Step 1 of 1: Triosephosphate isomerase, gene tpiA (CF0695), UniProt Q253S1, EC 5.3.1.1
  D-glyceraldehyde 3-phosphate = dihydroxyacetone phosphate [RHEA:18585]
  Location: Cytoplasm
  Function: Involved in the gluconeogenesis. Catalyzes stereospecifically the conversion of dihydroxyacetone phosphate (DHAP) to D-glyceraldehyde-3-phosphate (G3P).
  Evidence for the pathway: by sequence model

Sub-pathway: pyruvate from D-glyceraldehyde 3-phosphate
Step 2 of 5: Phosphoglycerate kinase, gene pgk (CF0943), UniProt Q252S3, EC 2.7.2.3
  (2R)-3-phosphoglycerate + ATP = (2R)-3-phospho-glyceroyl phosphate + ADP [RHEA:14801]
  Location: Cytoplasm
  Evidence for the pathway: by sequence model
Step 3 of 5: 2,3-bisphosphoglycerate-dependent phosphoglycerate mutase, gene gpmA (CF0110), UniProt Q256A6, EC 5.4.2.11
  (2R)-2-phosphoglycerate = (2R)-3-phosphoglycerate [RHEA:15901]
  Evidence for the pathway: by sequence model
Step 4 of 5: Enolase, gene eno (CF0051), UniProt Q256G5, EC 4.2.1.11
  (2R)-2-phosphoglycerate = phosphoenolpyruvate + H2O [RHEA:10164]
  Cofactors: Mg(2+)
  Location: Cytoplasm. Secreted. Cell surface
  Evidence for the pathway: by sequence model
